Pathway: polypeptide chain elongation
Organism: Corynebacterium kroppenstedtii (strain DSM 44385 / JCM 11950 / CIP 105744 / CCUG 35717)

Class: Protein biosynthesis

Member: Elongation factor P, gene efp (ckrop_0996), UniProt C4LIU5
  Location: Cytoplasm
  Function: Involved in peptide bond synthesis. Stimulates efficient translation and peptide-bond synthesis on native or reconstituted 70S ribosomes in vitro. Probably functions indirectly by altering the affinity of the ribosome for aminoacyl-tRNA, thus increasing their reactivity as acceptors for peptidyl transferase.
  Evidence for the pathway: by sequence model
